TRNA modification in Escherichia coli O157:H7 (strain EC4115 / EHEC)

Class: tRNA modification

Member: tRNA-cytidine(32) 2-sulfurtransferase, gene ttcA (ECH74115_1993), UniProt B5Z0R4, EC 2.8.1.-
  cytidine(32) in tRNA + S-sulfanyl-L-cysteinyl-[cysteine desulfurase] + AH2 + ATP => 2-thiocytidine(32) in tRNA + L-cysteinyl-[cysteine desulfurase] + A + AMP + diphosphate + H(+) [RHEA:57048]
  Cofactors: Mg(2+), [4Fe-4S] cluster
  Location: Cytoplasm
  Evidence for the pathway: by sequence model
Member: Sulfur carrier protein TusA, gene tusA (ECH74115_4790), UniProt B5YUM9
  Location: Cytoplasm
  Function: Sulfur carrier protein involved in sulfur trafficking in the cell. Part of a sulfur-relay system required for 2-thiolation during synthesis of 2-thiouridine of the modified wobble base 5-methylaminomethyl-2-thiouridine (mnm(5)s(2)U) in tRNA. Interacts with IscS and stimulates its cysteine desulfurase activity. Accepts an activated sulfur from IscS, which is then transferred to TusD, and thus determines the direction of sulfur flow from IscS to 2-thiouridine formation. Also appears to be involved in sulfur transfer for the biosynthesis of molybdopterin.
  Evidence for the pathway: by sequence model
